MNXR175465: [protein]-8-S-aminomethyldihydrolipoyllysine:tetrahydrofolate aminomethyltransferase (ammonia-forming)

Reaction: (6R)-5,10-methylene-5,6,7,8-tetrahydrofolate (MNXM1102150) + N(6)-dihydrolipoyl-L-lysine residue (MNXM4426) + NH4(+) (MNXM729302) = (6S)-5,6,7,8-tetrahydrofolate (MNXM1103936) + H(+) (MNXM1) + N(6)-(S(8)-aminomethyldihydrolipoyl)-L-lysine residue (MNXM2628)
Mass and charge balanced.
Compounds:
- (6R)-5,10-methylene-5,6,7,8-tetrahydrofolate (MNXM1102150; chebi:15636), C20H21N7O6, charge -2, SMILES NC1=NC2=C(C(=O)N1)N1CN(C3=CC=C(C(=O)N[C@@H](CCC(=O)[O-])C(=O)[O-])C=C3)C[C@H]1CN2
- N(6)-dihydrolipoyl-L-lysine residue (MNXM4426; chebi:50746), C14H26N2O2S2*2, charge 0, SMILES [*]N[C@@H](CCCCNC(=O)CCCCC(S)CCS)C([*])=O
- NH4(+) (MNXM729302; chebi:28938), H4N, charge 1, SMILES [H][N+]([H])([H])[H]
- (6S)-5,6,7,8-tetrahydrofolate (MNXM1103936; chebi:57453), C19H21N7O6, charge -2, SMILES NC1=NC2=C(N[C@@H](CNC3=CC=C(C(=O)N[C@@H](CCC(=O)[O-])C(=O)[O-])C=C3)CN2)C(=O)N1
- H(+) (MNXM1; mnx:PROTON), H, charge 1, SMILES [H+]
- N(6)-(S(8)-aminomethyldihydrolipoyl)-L-lysine residue (MNXM2628; chebi:14949), C15H29N3O2S2*2, charge 0, SMILES [*]N[C@@H](CCCCNC(=O)CCCCC(S)CCSCN)C([*])=O
EC numbers: 2.1.2.10 (aminomethyltransferase)

The same reaction in each source database:
- ModelSEED rxn19766 ([protein]-8-S-aminomethyldihydrolipoyllysine:tetrahydrofolate aminomethyltransferase (ammonia-forming); GCVT-RXN.c; S-aminomethyldihydrolipoylprotein:(6S)-tetrahydrofolate aminomethyltransferase (ammonia-forming); T-protein; [protein]-S8-aminomethyldihydrolipoyllysine:tetrahydrofolate aminomethyltransferase (ammonia-forming); aminomethyltransferase; glycine synthase; tetrahydrofolate aminomethyltransferase): Tetrahydrofolate + AMINOMETHYLDIHYDROLIPOYL-GCVH = NH3 + 5-10-Methylenetetrahydrofolate + DIHYDROLIPOYL-GCVH
- ModelSEED rxn19767 ([protein]-8-S-aminomethyldihydrolipoyllysine:tetrahydrofolate aminomethyltransferase (ammonia-forming); GCVT-RXN.m; S-aminomethyldihydrolipoylprotein:(6S)-tetrahydrofolate aminomethyltransferase (ammonia-forming); T-protein; [protein]-S8-aminomethyldihydrolipoyllysine:tetrahydrofolate aminomethyltransferase (ammonia-forming); aminomethyltransferase; glycine synthase; tetrahydrofolate aminomethyltransferase): Tetrahydrofolate + AMINOMETHYLDIHYDROLIPOYL-GCVH = NH3 + 5-10-Methylenetetrahydrofolate + DIHYDROLIPOYL-GCVH
